Reaction: (Z)-but-2-enol (MNXM1106171) + NADP(+) (MNXM5) = (Z)-but-2-enal (MNXM1364432) + H(+) (MNXM1) + NADPH (MNXM738702)
Mass and charge balanced.
Compounds:
- (Z)-but-2-enol (MNXM1106171; metacycM:CPD-13230), C4H8O, charge 0, SMILES C/C=C\CO
- NADP(+) (MNXM5; chebi:58349), C21H25N7O17P3, charge -3, SMILES NC(=O)C1=CC=C[N+]([C@@H]2O[C@H](COP(=O)([O-])OP(=O)([O-])OC[C@H]3O[C@@H](N4C=NC5=C4N=CN=C5N)[C@H](OP(=O)([O-])[O-])[C@@H]3O)[C@@H](O)[C@H]2O)=C1
- (Z)-but-2-enal (MNXM1364432; metacycM:CPD-7600), C4H6O, charge 0, SMILES C/C=C\C=O
- H(+) (MNXM1; mnx:PROTON), H, charge 1, SMILES [H+]
- NADPH (MNXM738702; chebi:57783), C21H26N7O17P3, charge -4, SMILES NC(=O)C1=CN([C@@H]2O[C@H](COP(=O)([O-])OP(=O)([O-])OC[C@H]3O[C@@H](N4C=NC5=C4N=CN=C5N)[C@H](OP(=O)([O-])[O-])[C@@H]3O)[C@@H](O)[C@H]2O)C=CC1

The same reaction in each source database:
- MetaCyc: (Z)-but-2-enal + NADPH + H+ = (Z)-but-2-enol + NADP+
- ModelSEED: NADPH + H+ + (Z)-but-2-enal = NADP + (Z)-2-buten-1-ol

Names: RXN-12301.c
EC numbers: 1.1.1; 1.1.1.-
Source identifiers: MetaCyc RXN-12301, ModelSEED rxn22762
MetaNetX MNXR191506
